yxiM to deaD operon
Bacillus subtilis 168, SubtiWiki

Genes in order:
1. yxiM (BSU_39120): unknown
2. deaD (BSU_39110): DEAD-box RNA helicase
